Triiodothyronine
Coturnix coturnix, Comparative Toxicogenomics Database, MeSH D014284

Triiodothyronine binds to protein:
- TTR (PMID 12649043)

Interactions in context:
- Water Pollutants, Chemical inhibits the reaction [Triiodothyronine binds to TTR protein] (PMID 12649043)
